Aminoacyl-tRNA biosynthesis
Source: KEGG, through Pathway Commons. Organism: Homo sapiens.
Linked maps: Alanine, aspartate and glutamate metabolism; Arginine and proline metabolism; Cysteine and methionine metabolism; Glycine, serine and threonine metabolism; Histidine metabolism; Lysine biosynthesis; Phenylalanine, tyrosine and tryptophan biosynthesis; Tryptophan metabolism; Valine, leucine and isoleucine biosynthesis
Pathway Commons derived these pairs by rule from the database's reactions. Any PMIDs belong to those reactions, and may not test the pair.

Relations between its molecules:
MARS1 catalyses a step that precedes the step catalysed by MTFMT.
PSTK catalyses a step that precedes the step catalysed by SEPSECS.
Each of SARS1, SARS2 catalyses a step that precedes the step catalysed by PSTK.
L-Seryl-tRNA(Sec) is consumed under control of PSTK.
Each of Selenophosphate, O-Phosphoseryl-tRNA(Sec) is consumed under control of SEPSECS.
Each of glycine, tRNA(Gly) is consumed under control of GARS1.
Each of L-leucine, tRNA(Leu) is consumed under control of LARS2.
Each of 10-formyltetrahydrofolic acid, Met-tRNA(Met) is consumed under control of MTFMT.
Each of L-histidine, tRNA(His) is consumed under control of HARS2.
Each of L-glutamic acid, tRNA(Glu) is consumed under control of EARS2.
Each of L-valine, tRNA(Val) is consumed under control of VARS1.
Each of L-arginine, tRNA(Arg) is consumed under control of RARS1, RARS2.
Each of L-methionine, tRNA(Met) is consumed under control of MARS1.
Each of L-tryptophan, tRNA(Trp) is consumed under control of WARS2.
Each of L-threonine, tRNA(Thr) is consumed under control of TARS2.
Each of L-alanine, tRNA(Ala) is consumed under control of AARS2.
Each of L-aspartic acid, tRNA(Asp) is consumed under control of DARS1.
Each of L-serine, tRNA(Ser), tRNA(Sec) is consumed under control of SARS1, SARS2.
Each of L-isoleucine, tRNA(Ile) is consumed under control of IARS1, IARS2.
Each of L-asparagine, tRNA(Asn) is consumed under control of NARS1.
Each of L-proline, tRNA(Pro) is consumed under control of PARS2.
Each of L-phenylalanine, tRNA(Phe) is consumed under control of FARSA.
Each of L-cysteine, tRNA(Cys) is consumed under control of CARS2.
Each of L-tyrosine, tRNA(Tyr) is consumed under control of YARS2.
Each of L-lysine, tRNA(Lys) is consumed under control of KARS1.
L-Seryl-tRNA(Sec) is used to produce O-Phosphoseryl-tRNA(Sec).
Each of Selenophosphate, O-Phosphoseryl-tRNA(Sec) is used to produce Sec-tRNA(Sec).
glycine is used to produce adenosine 5'-monophosphate [PMID 911815, 1874447, 1998498, 2176490, 2785919, 3170595 and 24 more]; Gly-tRNA(Gly).
L-leucine is used to produce adenosine 5'-monophosphate [PMID 911815, 1874447, 1998498, 2176490, 2785919, 3170595 and 23 more]; Leu-tRNA(Leu).
Each of 10-formyltetrahydrofolic acid, Met-tRNA(Met) is used to produce L-Tetrahydro-folic acid, fMet-tRNA(fMet).
L-histidine is used to produce adenosine 5'-monophosphate [PMID 448355, 487087, 911815, 1874447, 1998498, 2176490 and 25 more]; His-tRNA(His).
Each of L-glutamic acid, tRNA(Glu) is used to produce Glu-tRNA(Glu), adenosine 5'-monophosphate.
L-valine is used to produce adenosine 5'-monophosphate [PMID 911815, 1874447, 1998498, 2176490, 2785919, 3170595 and 23 more]; Val-tRNA(Val).
Each of L-arginine, tRNA(Arg) is used to produce Arg-tRNA(Arg), adenosine 5'-monophosphate.
L-methionine is used to produce adenosine 5'-monophosphate [PMID 911815, 1874447, 1998498, 2176490, 2785919, 3170595 and 23 more]; Met-tRNA(Met).
L-tryptophan is used to produce adenosine 5'-monophosphate [PMID 911815, 1874447, 1998498, 2176490, 2785919, 3170595 and 23 more]; Trp-tRNA(Trp).
L-threonine is used to produce adenosine 5'-monophosphate [PMID 911815, 1874447, 1998498, 2176490, 2785919, 3170595 and 23 more]; Thr-tRNA(Thr).
L-alanine is used to produce adenosine 5'-monophosphate [PMID 911815, 1874447, 1998498, 2176490, 2785919, 3170595 and 23 more]; Ala-tRNA(Ala).
Each of L-aspartic acid, tRNA(Asp) is used to produce Asp-tRNA(Asp), adenosine 5'-monophosphate.
L-serine is used to produce L-Seryl-tRNA(Sec), Ser-tRNA(Ser); adenosine 5'-monophosphate [PMID 911815, 1874447, 1998498, 2176490, 2785919, 3170595 and 23 more].
L-isoleucine is used to produce adenosine 5'-monophosphate [PMID 911815, 1874447, 1998498, 2176490, 2785919, 3170595 and 23 more]; Ile-tRNA(Ile).
L-asparagine is used to produce adenosine 5'-monophosphate [PMID 911815, 1874447, 1998498, 2176490, 2785919, 3170595 and 23 more]; Asn-tRNA(Asn).
L-proline is used to produce adenosine 5'-monophosphate [PMID 911815, 1874447, 1998498, 2176490, 2785919, 3170595 and 23 more]; Pro-tRNA(Pro).
L-phenylalanine is used to produce adenosine 5'-monophosphate [PMID 911815, 1874447, 1998498, 2176490, 2785919, 3170595 and 23 more]; Phe-tRNA(Phe).
L-cysteine is used to produce adenosine 5'-monophosphate [PMID 911815, 1874447, 1998498, 2176490, 2785919, 3170595 and 23 more]; Cys-tRNA(Cys).
L-tyrosine is used to produce adenosine 5'-monophosphate [PMID 911815, 1874447, 1998498, 2176490, 2785919, 3170595 and 23 more]; Tyr-tRNA(Tyr).
Each of L-lysine, tRNA(Lys) is used to produce Lys-tRNA(Lys), adenosine 5'-monophosphate.
tRNA(Cys) is used to produce Cys-tRNA(Cys), adenosine 5'-monophosphate.
tRNA(Leu) is used to produce Leu-tRNA(Leu), adenosine 5'-monophosphate.
tRNA(Ala) is used to produce Ala-tRNA(Ala), adenosine 5'-monophosphate.
tRNA(Asn) is used to produce Asn-tRNA(Asn), adenosine 5'-monophosphate.
tRNA(Met) is used to produce Met-tRNA(Met), adenosine 5'-monophosphate.
tRNA(Ile) is used to produce Ile-tRNA(Ile), adenosine 5'-monophosphate.
tRNA(Gly) is used to produce Gly-tRNA(Gly), adenosine 5'-monophosphate.
tRNA(Pro) is used to produce Pro-tRNA(Pro), adenosine 5'-monophosphate.
tRNA(His) is used to produce His-tRNA(His), adenosine 5'-monophosphate.
tRNA(Ser) is used to produce Ser-tRNA(Ser), adenosine 5'-monophosphate.
tRNA(Thr) is used to produce Thr-tRNA(Thr), adenosine 5'-monophosphate.
tRNA(Trp) is used to produce Trp-tRNA(Trp), adenosine 5'-monophosphate.
tRNA(Tyr) is used to produce Tyr-tRNA(Tyr), adenosine 5'-monophosphate.
tRNA(Val) is used to produce Val-tRNA(Val), adenosine 5'-monophosphate.
tRNA(Phe) is used to produce Phe-tRNA(Phe), adenosine 5'-monophosphate.
tRNA(Sec) is used to produce L-Seryl-tRNA(Sec), adenosine 5'-monophosphate.
AARS2 controls production of Ala-tRNA(Ala), adenosine 5'-monophosphate.
CARS2 controls production of Cys-tRNA(Cys), adenosine 5'-monophosphate.
DARS1 controls production of Asp-tRNA(Asp), adenosine 5'-monophosphate.
EARS2 controls production of Glu-tRNA(Glu), adenosine 5'-monophosphate.
FARSA controls production of Phe-tRNA(Phe), adenosine 5'-monophosphate.
GARS1 controls production of Gly-tRNA(Gly), adenosine 5'-monophosphate.
HARS2 controls production of His-tRNA(His), adenosine 5'-monophosphate.
Each of IARS1, IARS2 controls production of Ile-tRNA(Ile), adenosine 5'-monophosphate.
KARS1 controls production of Lys-tRNA(Lys), adenosine 5'-monophosphate.
LARS2 controls production of Leu-tRNA(Leu), adenosine 5'-monophosphate.
MARS1 controls production of Met-tRNA(Met), adenosine 5'-monophosphate.
MTFMT controls production of L-Tetrahydro-folic acid, fMet-tRNA(fMet).
NARS1 controls production of Asn-tRNA(Asn), adenosine 5'-monophosphate.
PARS2 controls production of Pro-tRNA(Pro), adenosine 5'-monophosphate.
PSTK controls production of O-Phosphoseryl-tRNA(Sec).
Each of RARS1, RARS2 controls production of Arg-tRNA(Arg), adenosine 5'-monophosphate.
Each of SARS1, SARS2 controls production of L-Seryl-tRNA(Sec), Ser-tRNA(Ser), adenosine 5'-monophosphate.
SEPSECS controls production of Sec-tRNA(Sec).
TARS2 controls production of Thr-tRNA(Thr), adenosine 5'-monophosphate.
VARS1 controls production of Val-tRNA(Val), adenosine 5'-monophosphate.
WARS2 controls production of Trp-tRNA(Trp), adenosine 5'-monophosphate.
YARS2 controls production of Tyr-tRNA(Tyr), adenosine 5'-monophosphate.
Selenophosphate reacts with O-Phosphoseryl-tRNA(Sec).
glycine reacts with tRNA(Gly).
L-leucine reacts with tRNA(Leu).
10-formyltetrahydrofolic acid reacts with Met-tRNA(Met).
L-histidine reacts with tRNA(His).
L-glutamic acid reacts with tRNA(Glu).
L-valine reacts with tRNA(Val).
L-arginine reacts with tRNA(Arg).
L-methionine reacts with tRNA(Met).
L-tryptophan reacts with tRNA(Trp).
L-threonine reacts with tRNA(Thr).
L-alanine reacts with tRNA(Ala).
L-aspartic acid reacts with tRNA(Asp).
L-serine reacts with tRNA(Sec), tRNA(Ser).
L-isoleucine reacts with tRNA(Ile).
L-asparagine reacts with tRNA(Asn).
L-proline reacts with tRNA(Pro).
L-phenylalanine reacts with tRNA(Phe).
L-cysteine reacts with tRNA(Cys).
L-tyrosine reacts with tRNA(Tyr).
L-lysine reacts with tRNA(Lys).

Genes (25): AARS2, CARS2, DARS1, EARS2, FARSA, GARS1, HARS2, IARS1, IARS2, KARS1, LARS2, MARS1, MTFMT, NARS1, PARS2, PSTK, RARS1, RARS2, SARS1, SARS2, SEPSECS, TARS2, VARS1, WARS2, YARS2
Small molecules (66): 10-formyltetrahydrofolic acid; Ala-tRNA(Ala); Arg-tRNA(Arg); Asn-tRNA(Asn); Asp-tRNA(Asp); Cys-tRNA(Cys); Glu-tRNA(Glu); Gly-tRNA(Gly); His-tRNA(His); Ile-tRNA(Ile); L-Seryl-tRNA(Sec); L-Tetrahydro-folic acid; L-alanine; L-arginine; L-asparagine; L-aspartic acid; L-cysteine; L-glutamic acid; L-histidine; L-isoleucine; L-leucine; L-lysine; L-methionine; L-phenylalanine; L-proline; L-serine; L-threonine; L-tryptophan; L-tyrosine; L-valine; Leu-tRNA(Leu); Lys-tRNA(Lys); Met-tRNA(Met); O-Phosphoseryl-tRNA(Sec); Phe-tRNA(Phe); Pro-tRNA(Pro); Sec-tRNA(Sec); Selenophosphate; Ser-tRNA(Ser); Thr-tRNA(Thr); Trp-tRNA(Trp); Tyr-tRNA(Tyr); Val-tRNA(Val); adenosine 5'-monophosphate; fMet-tRNA(fMet); glycine; tRNA(Ala); tRNA(Arg); tRNA(Asn); tRNA(Asp); tRNA(Cys); tRNA(Glu); tRNA(Gly); tRNA(His); tRNA(Ile); tRNA(Leu); tRNA(Lys); tRNA(Met); tRNA(Phe); tRNA(Pro); tRNA(Sec); tRNA(Ser); tRNA(Thr); tRNA(Trp); tRNA(Tyr); tRNA(Val)